DsrC-disulfide-form (cpd26984) in ModelSEED biochemistry

formula C6H9N2O2R3S2, charge 1; SMILES *[NH2+][C@H]1CSSC[C@@H](C(*)=O)N*C1=O

Synonyms: a [DsrC protein] with an intramolecular disulfide bond; a [mycoredoxin] with an intramolecular disulfide bond

MetaCyc DsrC-disulfide-form, Mycoredoxin-disulfide

Formed in:
- DsrC-persulfides <=> H+ + H2S + DsrC-disulfide-form (rxn22234)
- 3 H2O + DsrC-persulfides <=> 7 H+ + Sulfite + DsrC-disulfide-form (rxn22254, EC 1.8.99.1)
- 3 H2O + 3 Acceptor + DsrC-persulfides <=> 2 H+ + Sulfite + 3 Donor-H2 + DsrC-disulfide-form (rxn42653, EC 1.8.99.5)
- DsrC-L-cysteine-S-sulfate <=> H+ + Sulfite + DsrC-disulfide-form (rxn47227)
- Alkyl-Hydro-Peroxides + DsrC-L-Cysteine <=> H2O + H+ + Alcohols + DsrC-disulfide-form (rxn60569)
Consumed in:
- DsrC-disulfide-form <=> DsrC-sulfur-carrier-proteins (rxn22235)
- Donor-H2 + DsrC-disulfide-form <=> Acceptor + DsrC-L-Cysteine (rxn46634)